alsterpaullone
Homo sapiens, Comparative Toxicogenomics Database, MeSH C120793

Alsterpaullone results in decreased activity of protein:
- CDK2, GSK3B, LCK (PMID 12534346)

Alsterpaullone analog results in increased activity of protein:
- AR (PMID 21111724)

Alsterpaullone results in increased expression of mRNA:
- KLK3 (PMID 21111724)

Alsterpaullone affects the localization of protein:
- TP53 (PMID 16055726)

Interactions in context:
- alsterpaullone results in decreased degradation of and results in increased expression of TP53 protein (PMID 16055726)

Effects on cell and tissue processes:
- alsterpaullone promotes the reaction [baicalein results in decreased cell population proliferation], in Urinary Bladder, Cell Line, Tumor (PMID 18025287)
- alsterpaullone results in decreased cell population proliferation, in Urinary Bladder, Cell Line, Tumor (PMID 18025287)
- alsterpaullone results in increased positive regulation of cell death, in Mammary Glands, Human, Cell Line, Tumor (PMID 25330770)
